PDCD6IP
Organism: Homo sapiens

Complexes listed under this subunit:
- PDCD6IP x2 [PDB; PDB:2oex, PDB:4jjy]
- PDCD6 x2, PDCD6IP x2 [PDB; PDB:2zne]
- CEP55 x2, PDCD6IP [PDB; PDB:3wuv, PDB:3e1r]
- Syndecan-1-syntenin-1-ALIX complex: SDCBP, SDC1, PDCD6IP [ComplexPortal; PMID 14755292, 16533050, 22743708]